PEX11B
Organism: Homo sapiens
Identifier: O96011
Protein name: Peroxisomal membrane protein 11B

Regulation collected from pathway and interaction resources:
1. AR (Androgen receptor) regulates transcription of PEX11B [HTRIdb; PMID 20610535]
2. HIF1A (Hypoxia-inducible factor 1-alpha) regulates transcription of PEX11B [HTRIdb; PMID 19828020]
3. Binding partners, no direction known: PEX19 [HINT, HPRD, IntAct, Lit-BM-17, SPIKE; PMID 10704444, 11390669, 12096124, 14709540, 20531392, 29997244, 31467278, 37398436, 25416956, 32814053, 16189514]

Intercellular roles and location: intracellular, transmembrane, transmembrane predicted
NetPath pathways: Notch